Organism: Escherichia coli O127:H6 (strain E2348/69 / EPEC)

Member: L-rhamnose mutarotase, gene rhaM (E2348C_4206), UniProt B7UNM2, EC 5.1.3.32
  alpha-L-rhamnose = beta-L-rhamnose [RHEA:25584]
  Location: Cytoplasm
  Evidence for the pathway: by sequence model

Pathway: L-rhamnose metabolism (carbohydrate metabolism) in Escherichia coli O127:H6 (strain E2348/69 / EPEC).
